Orthohantavirus non-structural protein NS-S
KEGG ortholog K27946
Symbol: NSs

Pathways
Virion - Lassa virus and SFTS virus (map03273)
